Candidate Homo sapiens genes, from OCR of the figure and alias matching: PRKAG3, PRKAA1, PRKAG2, PRKAA2, PRKAB1, PRKAB2, PRKAG1, MTOR, PPARA, RPTOR, ERN1

Caption: mTORC1 as a key hub transducing the metabolic effects of glucose and fructose in the liver. Fructose activates mTORC1 leading to reduced gluconeogenesis and enhanced lipogenesis which, together with PPARα/β-oxidation activity and autophagy inhibition contribute to hepatic fat deposition observed in our studies after sub-chronic administration of fructose (for two months) in female rats. By contrast, sustained activation of the mTORC1-IRE1 pathway by chronic fructose supplementation could prevent fat deposition in the liver. Fructose-induced hyperinsulinemia, which activates mTORC1 and the increase in plasma adiponectin levels caused by glucose administration, which inhibits mTORC1 via AMPK activation, lead to a different extent of mTORC1 activation by these simple sugars, which seems to be responsible for the different metabolic effects of fructose and glucose supplementation observed in our studies performed in female rats.
Paper: mTOR is a Key Protein Involved in the Metabolic Effects of Simple Sugars. Gemma Sangüesa, et al. Int J Mol Sci. 2019 Mar;20(5):1117. PMC6429387, F5
Pathway figure: mTORC1 as a key hub transducing the metabolic effects of glucose and fructose in the liver
